# Gastrin/cholecystokinin type B receptor (CCKBR, UniProt P32239)

Organism: Homo sapiens

## Function
Isoform 2 is constitutively activated and may regulate cancer cell proliferation via a gastrin-independent mechanism